MNXR157780: Transport of GlnAsnGln, Extracellular

Reaction: PMF (MNXM01) [side 1] + Glutaminyl-Asparaginyl-Glutamine (MNXM744705) [side 1] = PMF (MNXM01) [side 2] + Glutaminyl-Asparaginyl-Glutamine (MNXM744705) [side 2]
Mass and charge balanced. Transport between compartments.

The same reaction in each source database:
- BiGG GLNASNGLNt (Transport of GlnAsnGln, Extracellular): H+ [cytosol] + Glutaminyl-Asparaginyl-Glutamine [cytosol] = H+ [extracellular] + Glutaminyl-Asparaginyl-Glutamine [extracellular]
- VMH GLNASNGLNt: h [extracellular] + Glutaminyl-Asparaginyl-Glutamine [extracellular] => h [cytosol] + Glutaminyl-Asparaginyl-Glutamine [cytosol]
